RHEA:50844: (5S)-hydroperoxy-18-hydroxy-(7E,9E,11Z,14Z,16E)-eicosapentaenoate = (5S,6S)-epoxy-18-hydroxy-(7E,9E,11Z,14Z,16E)-eicosapentaenoate + H2O

Left side:
- (5S)-hydroperoxy-18-hydroxy-(7E,9E,11Z,14Z,16E)-eicosapentaenoate [(5S)-hydroperoxy-18-hydroxy-EPE(1−)]: CHEBI:90826; formula C20H29O5, charge -1; SMILES CCC(O)/C=C/C=C\C/C=C\C/C=C\C=C\[C@H](CCCC(=O)[O-])OO
Right side:
- (5S,6S)-epoxy-18-hydroxy-(7E,9E,11Z,14Z,16E)-eicosapentaenoate [5(S),6(S)-epoxy-18-hydroxy-(7E,9E,11Z,14Z,16E)-icosapentaenoate]: CHEBI:133812; formula C20H27O4, charge -1; SMILES CCC(O)/C=C/C=C\C/C=C\C=C\C=C\[C@@H]1O[C@H]1CCCC(=O)[O-]
- H2O [water]: CHEBI:15377; formula H2O, charge 0; SMILES O
Reaction SMILES (left to right): CCC(O)/C=C/C=C\C/C=C\C/C=C\C=C\[C@H](CCCC(=O)[O-])OO>>CCC(O)/C=C/C=C\C/C=C\C=C\C=C\[C@@H]1O[C@H]1CCCC(=O)[O-].[H]O[H]
Status: approved, chemically balanced.
General form of 1 reaction(s):
- (5S)-hydroperoxy-(18R)-hydroxy-(6E,8Z,11Z,14Z,16E)-eicosapentaenoate = (5S,6S)-epoxy-(18R)-hydroxy-(7E,9E,11Z,14Z,16E)-eicosapentaenoate + H2O (RHEA:50268)

Enzymes curated in Swiss-Prot (4 proteins, 4 organisms):
- Homo sapiens (Human): ALOX5, Polyunsaturated fatty acid 5-lipoxygenase (P09917; physiological direction left-to-right; experimental; PMID:17114001)
- Mesocricetus auratus (Golden hamster): ALOX5, Polyunsaturated fatty acid 5-lipoxygenase (P51399; physiological direction left-to-right; by similarity)
- Mus musculus (Mouse): Alox5, Polyunsaturated fatty acid 5-lipoxygenase (P48999; physiological direction left-to-right; by similarity)
- Rattus norvegicus (Rat): Alox5, Polyunsaturated fatty acid 5-lipoxygenase (P12527; physiological direction left-to-right; by similarity)

Literature: PMID:17114001
